Drug: Atomoxetine (USP/INN)
KEGG drug D07473
Also called: Tomoxetine

## Properties
- Formula: C17H21NO
- Exact mass: 255.1623
- Mol weight: 255.35

## Efficacy
- Stimulant (central), Selective noradrenaline reuptake inhibitor (NRI)

## Targets
- SLC6A2 (NAT1)

## Pathways of the targets
- Synaptic vesicle cycle (hsa04721)

## Metabolism
- Enzyme: CYP2D6

## Class
- Neuropsychiatric agent
- DG03085  Selective norepinephrine reuptake inhibitor (NRI)
- Metabolizing enzyme substrate
- DG01644  CYP2D6 substrate

## Classification
- Anatomical Therapeutic Chemical (ATC) classification > N NERVOUS SYSTEM > N06 PSYCHOANALEPTICS > N06B PSYCHOSTIMULANTS, AGENTS USED FOR ADHD AND NOOTROPICS > N06BA Centrally acting sympathomimetics > N06BA09 Atomoxetine
- Drug groups > Neuropsychiatric agent > DG03085  Selective norepinephrine reuptake inhibitor (NRI) > DG00970  Atomoxetine
- Drug groups > Metabolizing enzyme substrate > DG01644  CYP2D6 substrate > DG00970  Atomoxetine
- Target-based classification of drugs > Transporters > Solute carrier family > SLC6 > SLC6A2 (NAT1)
- Drug metabolizing enzymes and transporters [br08309.html] > Drug metabolizing enzymes

## Comment
- Fluoxetine derivative
- ATC code: N06BA09
- Chemical structure group: DG00970
- Product (DG00970): D02574<JP/US>

## Cross-references
- CAS: 83015-26-3
- PubChem: 51091800
- PDB-CCD: A1LX4[PDBj]
- LigandBox: D07473
- NIKKAJI: J525.770K
